EC 3.5.1.46: 6-aminohexanoate-oligomer exohydrolase (BRENDA) (part 2 of 2)
Reaction: N-(6-aminohexanoyl)-6-aminohexanoate + H2O = 2 6-aminohexanoate

Protein in Agromyces sp. KY5R / Kocuria sp. KY2: studied in [Yasuhira 2007]
Substrates and products in Agromyces sp. KY5R / Kocuria sp. KY2: 6-aminohexanoate cyclic-oligomer + H2O -> ? [Yasuhira 2007]

References:
[Yasuhira 2007] Yasuhira, K.; Tanaka, Y.; Shibata, H.; Kawashima, Y.; Ohara, A.; Kato, D.; Takeo, M.; Negoro, S. 6-Aminohexanoate oligomer hydrolases from the alkalophilic bacteria Agromyces sp. strain KY5R and Kocuria sp. strain KY2 (2007), Appl. Environ. Microbiol., 73, 7099-7102.